Compound: Pyriftalid
KEGG compound C18485

Properties
- Formula: C15H14N2O4S
- Exact mass: 318.0674
- Mol weight: 318.3477

Classification
- Pesticides > Pesticides > Herbicides > Others

Cross-references
- CAS: 135186-78-6
- PubChem: 124489159
- ChEBI: 81779
